Three basic mechanisms of aberrant activation of Hedgehog signaling
The role of the Hedgehog signaling pathway in cancer: A comprehensive review. Ana Marija Skoda, et al. Bosn J Basic Med Sci. 2018 Feb;18(1):8-20. PMC5826678, F2

Three basic mechanisms of aberrant activation of Hedgehog signaling. (A) Type I - Ligand-independent Hedgehog signaling. This type includes: Ptch1 inactivating mutation (green asterisk) or Smo activating mutation (red asterisk), thereby Smoothened receptor can no longer be inhibited by Patched 1. The result is a constitutive activation of Hedgehog pathway in the absence of the ligand. (B) Type II - Ligand-dependent autocrine/juxtacrine Hedgehog signaling. The Hedgehog ligand is secreted by the tumor cell and taken up into the same tumor cell (autocrine manner) or into the nearby tumor cells (juxtacrine manner), thus activating the signal cascade downstream of the Hedgehog signaling pathway. (C-1) Type IIIa - Ligand-dependent paracrine signaling. The Hedgehog ligand is secreted by tumor cells and taken up by the stromal cells. Activated stromal cells synthesize and secrete signals, such as vascular endothelial growth factor and insulin-like growth factor, which are then taken back into the tumor cells to support their survival and growth. (C-2) Type IIIb - Ligand-dependent reverse paracrine signaling. The Hedgehog ligand is directly secreted by stromal cells and taken up by the tumor cells. Thus, the ligand helps the tumor cell proliferation and growth. Hh - Hedgehog; Ptch1 - Patched 1; Smo - Smoothened; Gli1 - glioma-associated oncogene 1; VEGF - vascular endothelial growth factor; IGF - insulin-like growth factor.

Automatic matches of the figure's words to Homo sapiens gene names (unchecked): SMO, PTCH1, GLI1
